Text mining of the figure suggests these Homo sapiens genes: ATM, BRCA1, RAD50, MRE11, E2F1, H2AX, MDM2, BAX

Caption: Induction of DSB causes unwinding and relaxation of torsional stress of the DNA double helix, which leads to local decondensation of chromatin and recruitment of the MRE11, RAD50 and NBS1 proteins (MRN complex), as well as BRCA1 to the DSB site. This event activates ATM by triggering its Ser139 auto-phosphorylation which causes dissociation of the ATM dimer into two enzymatically active monomers. Activated ATM is then recruited to the site of DSB at which point it phosphorylates several substrates including NBS1, BRCA1 and SMC1. Phosphorylation of NBS1 targets ATM to Chk1, and is also essential for targeting ATM to phosphorylate Chk2. Phosphorylation of SMC1 activates the S-phase checkpoint while BRCA1 phosphorylation engages this protein in DSB repair. ATM also phosphorylates other substrates such as E2F1, Chk1, p53, Mdm2, Chk2, and H2AX. Activated p53 induces transcription of p21 and/or Bax p53 genes whose products arrest cells in G1 or promote apoptosis, respectively.
Paper: Impaired DNA Damage Response – an Achilles’ Heel Sensitizing Cancer to Chemotherapy and Radiotherapy. Zbigniew Darzynkiewicz, et al. Eur J Pharmacol. ;625(1-3):143-150. PMC2783472, Fig. 1
Pathway figure: Impaired DNA Damage Response – an Achilles’ Heel Sensitizing Cancer to Chemotherapy and Radiotherapy
